Lsm14a (MGI:MGI:1914320)
Organism: Mus musculus
Type: Gene Ontology causal activity model

Annotated activities:
- Lsm14a has double-stranded DNA binding [PMID 22745163]
- Lsm14a has double-stranded RNA binding [PMID 22745163]
- Lsm14a acts causally upstream of or within defense response to virus [PMID 22745163]
- Lsm14a acts causally upstream of or within RIG-I signaling pathway [PMID 22745163]
- Lsm14a acts causally upstream of or within positive regulation of type I interferon-mediated signaling pathway [PMID 22745163]
- Lsm14a has single-stranded RNA binding [PMID 22745163]
Other statements:
- Lsm14a (located in P-body) [PMID 22745163]
- Lsm14a (located in cytoplasm) [PMID 20014101]